GRK1 (G protein-coupled receptor kinase 1)
Homo sapiens, PhosphoSitePlus kinase-substrate dataset

Notation: residue and position, then seven residues on each side, with modifiable residues in lower case

Substrates (2):
- OPRK1 (opioid receptor kappa 1): S358 RMERQSTsRVRNTVQ (in vivo)
- FFAR4 (free fatty acid receptor 4): S366 GAILtDtsVKRNDLs (in vivo); T363 PEKGAILtDtsVKRN (in vivo); S373 sVKRNDLsIIsG___ (in vivo)
